Vinyl fluoride
KEGG compound C19185

[Properties]
* Formula: C2H3F
* Exact mass: 46.0219
* Mol weight: 46.04

[Cross-references]
* CAS: 75-02-5
* PubChem: 124489857
